# Vardenafil Drug Metabolism Action Pathway (PW144966)

Organism: Homo sapiens
Category: Drug Action

## Compounds and other labels in the diagram
Vardenafil